Complex: Akap5-Pde10a complex
Organism: Mus musculus
Source: CORUM 5.0

Subunits:
1. Akap5
2. Pde10a